Drug group: Ascorbic acid (vitamin C)
KEGG drug group DG00126

Members:
  D00018  Ascorbic acid (JP18/USP/INN)  <JP/US>
  D05853  Sodium ascorbate (USP/INN)
  D07575  Ascorbic acid calcium salt
  D02293  Calcium ascorbate (USP)

Comment:
  ATC code: A11GA01 G01AD03
